2-cyano-6-hydroxybenzothiazole (cpd35676) in ModelSEED biochemistry

formula C8H5N2OS, charge -1, mass 178.208; SMILES N#C[C-]1Nc2ccc(O)cc2S1; InChIKey NRZKYVXFXGOFFM-UHFFFAOYSA-N

MetaCyc CPD-20205

Formed in:
- H2O + Oxidized Photinus luciferin + Donor-H2 <=> H+ + Thioglycolate + Acceptor + 2-cyano-6-hydroxybenzothiazole (rxn42152, EC 3.12.1.M1)
Consumed in:
- L-Cysteine + Acceptor + 2-cyano-6-hydroxybenzothiazole <=> NH3 + Donor-H2 + (4R)-2-(6-hydroxy-1,3-benzothiazol-2-yl)-4,5-dihydro-1,3-thiazole-4-carboxylate (rxn41188)